FattyAcidBinding_0 (Physiome JSim model)

MODEL NUMBER: 0392 MODEL NAME: FattyAcidBinding SHORT DESCRIPTION: Long chain fatty acid binding to human plasma albumin End of model DETAILED DESCRIPTION: All constants and intermediate variables have been declared private, with the exception of the parameters and variables pertaining to Palmitate (P). Commenting the word private in the model will restore them to the input and output display on the runtime menu.
The variables nu_bar_XX are the ratios of the average number of moles of fatty acid bound per mol of albumin.
The independent variable in this model is c, the molar concentration of the unbound fatty acid in the aqueous phase.
The suffix a indicates that the equilibrium constants were calculated using corrections for unbound fatty acid association in the albumin solution.
the nu_bar functions are suffixed L(Laureate), M(Myristate), Ma(Myristate_a), P(Palmitate) Pa(Palmitate_a), S(Stearate), Sa(Stearate_a), O(Oleate), and LO(Linoleate).
Calculate nu_bar = ( K1 * c + 2 * K1 * c^2 * K2 + 3 * K1 * c^3 * K2 * K3 + 4 * K1 * c^4 * K2 * K3 * K4 + 5 * K1 * c^5 * K2 * K3 * K4 * K5 + 6 * K1 * c^6 * K2 * K3 * K4 * K5 * K6 + 7 * K1 * c^7 * K2 * K3 * K4 * K5 * K6 * K7 + 8 * K1 * c^8 * K2 * K3 * K4 * K5 * K6 * K7 * K8 + 9 * K1 * c^9 * K2 * K3 * K4 * K5 * K6 * K7 * K8 * K9 + 10 * K1 * c^10 * K2 * K3 * K4 * K5 * K6 * K7 * K8 * K9 * K10 + 11 * K1 * c^11 * K2 * K3 * K4 * K5 * K6 * K7 * K8 * K9 * K10 * K11 + 12 * K1 * c^12 * K2 * K3 * K4 * K5 * K6 * K7 * K8 * K9 * K10 * K11 * K12 ) / ( 1 + K1 * c + K1 * c ^ 2 * K2 + K1 * c ^ 3 * K2 * K3 + K1 * c ^ 4 * K2 * K3 * K4 + K1 * c ^ 5 * K2 * K3 * K4 * K5 + K1 * c ^ 6 * K2 * K3 * K4 * K5 * K6 + K1 * c ^ 7 * K2 * K3 * K4 * K5 * K6 * K7 + K1 * c ^ 8 * K2 * K3 * K4 * K5 * K6 * K7 * K8 + K1 * c ^ 9 * K2 * K3 * K4 * K5 * K6 * K7 * K8 * K9 + K1 * c ^ 10 * K2 * K3 * K4 * K5 * K6 * K7 * K8 * K9 * K10 + K1 * c ^ 11 * K2 * K3 * K4 * K5 * K6 * K7 * K8 * K9 * K10 * K11 + K1 * c ^ 12 * K2 * K3 * K4 * K5 * K6 * K7 * K8 * K9 * K10 * K11 * K12 )
The calculation is shortened by defining T-variables recursively. See the code to see how this is done.
KEY WORDS: albumin, laurate, myristate, palmitate, stearate, oleate, linoleate, binding, fatty acid, stepwise equilibrium
REFERENCES:
Ashbrook JD, Spector AA, Santos EC, and Fletcher JE. Long chain fatty acid binding to human plasma albumin. J. Biol. Chem. 1975, 250:2333-2338.
REVISION HISTORY: Model coded by GMR from reference. Dec 15, 2014
JSim SOFTWARE COPYRIGHT AND REQUEST FOR ACKNOWLEDGMENT OF USE:
JSim software was developed with support from NIH grants HL088516, and HL073598. Please cite these grants in any publication for which this software is used and send one reprint of published abstracts or articles to the address given below. Academic use is unrestricted. Software may be copied so long as this copyright notice is included.
Contact Information: The National Simulation Resource, Director J. B. Bassingthwaighte, Department of Bioengineering, University of Washington, Seattle, WA 98195-5061


Rules and equations
- TS1 = kS1 * time
- TS2 = TS1 * kS2 * time
- TS3 = TS2 * kS3 * time
- TS4 = TS3 * kS4 * time
- TS5 = TS4 * kS5 * time
- TS6 = TS5 * kS6 * time
- TS7 = TS6 * kS7 * time
- TS8 = TS7 * kS8 * time
- TS9 = TS8 * kS9 * time
- numerS = TS1 + TS2 * 2 + TS3 * 3 + TS4 * 4 + TS5 * 5 + TS6 * 6 + TS7 * 7 + TS8 * 8 + TS9 * 9
- TO1 = kO1 * time
- TO2 = TO1 * kO2 * time
- TO3 = TO2 * kO3 * time
- TO4 = TO3 * kO4 * time
- TO5 = TO4 * kO5 * time
- denomS = 1 + TS1 + TS2 + TS3 + TS4 + TS5 + TS6 + TS7 + TS8 + TS9
- nu_bar_S = numerS / denomS
- TO6 = TO5 * kO6 * time
- TO7 = TO6 * kO7 * time
- TO8 = TO7 * kO8 * time
- TO9 = TO8 * kO9 * time
- TO10 = TO9 * kO10 * time
- TO11 = TO10 * kO11 * time
- TO12 = TO11 * kO12 * time
- numerO = TO1 + TO2 * 2 + TO3 * 3 + TO4 * 4 + TO5 * 5 + TO6 * 6 + TO7 * 7 + TO8 * 8 + TO9 * 9 + TO10 * 10 + TO11 * 11 + TO12 * 12
- denomO = 1 + TO1 + TO2 + TO3 + TO4 + TO5 + TO6 + TO7 + TO8 + TO9 + TO10 + TO11 + TO12
- nu_bar_O = numerO / denomO
- TL1 = kL1 * time
- TL2 = TL1 * kL2 * time
- TL3 = TL2 * kL3 * time
- TL4 = TL3 * kL4 * time
- TL5 = TL4 * kL5 * time
- TL6 = TL5 * kL6 * time
- TL7 = TL6 * kL7 * time
- TL8 = TL7 * kL8 * time
- TL9 = TL8 * kL9 * time
- TL10 = TL9 * kL10 * time
- TL11 = TL10 * kL11 * time
- TL12 = TL11 * kL12 * time
- numerL = TL1 + TL2 * 2 + TL3 * 3 + TL4 * 4 + TL5 * 5 + TL6 * 6 + TL7 * 7 + TL8 * 8 + TL9 * 9 + TL10 * 10 + TL11 * 11 + TL12 * 12
- TLO1 = kLO1 * time
- denomL = 1 + TL1 + TL2 + TL3 + TL4 + TL5 + TL6 + TL7 + TL8 + TL9 + TL10 + TL11 + TL12
- TLO2 = TLO1 * kLO2 * time
- TLO3 = TLO2 * kLO3 * time
- TLO4 = TLO3 * kLO4 * time
- TLO5 = TLO4 * kLO5 * time
- TLO6 = TLO5 * kLO6 * time
- TLO7 = TLO6 * kLO7 * time
- TLO8 = TLO7 * kLO8 * time
- TLO9 = TLO8 * kLO9 * time
- nu_bar_L = numerL / denomL
- Ftot = time + nu_bar_L * 1
- Ratio = time / Ftot
- TLO10 = TLO9 * kLO10 * time
- TLO11 = TLO10 * kLO11 * time
- numerLO = TLO1 + TLO2 * 2 + TLO3 * 3 + TLO4 * 4 + TLO5 * 5 + TLO6 * 6 + TLO7 * 7 + TLO8 * 8 + TLO9 * 9 + TLO10 * 10 + TLO11 * 11
- denomLO = 1 + TLO1 + TLO2 + TLO3 + TLO4 + TLO5 + TLO6 + TLO7 + TLO8 + TLO9 + TLO10 + TLO11
- Tma1 = kma1 * time
- nu_bar_LO = numerLO / denomLO
- Tma2 = Tma1 * kma2 * time
- Tma3 = Tma2 * kma3 * time
- Tma4 = Tma3 * kma4 * time
- Tma5 = Tma4 * kma5 * time
- Tma6 = Tma5 * kma6 * time
- Tma7 = Tma6 * kma7 * time
- Tma8 = Tma7 * kma8 * time
- Tm1 = km1 * time
- Tm2 = Tm1 * km2 * time
- Tm3 = Tm2 * km3 * time
- Tm4 = Tm3 * km4 * time
- Tm5 = Tm4 * km5 * time
- Tma9 = Tma8 * kma9 * time
- Tma10 = Tma9 * kma10 * time
- Tma11 = Tma10 * kma11 * time
- Tma12 = Tma11 * kma12 * time
- numerma = Tma1 + Tma2 * 2 + Tma3 * 3 + Tma4 * 4 + Tma5 * 5 + Tma6 * 6 + Tma7 * 7 + Tma8 * 8 + Tma9 * 9 + Tma10 * 10 + Tma11 * 11 + Tma12 * 12
- denomma = 1 + Tma1 + Tma2 + Tma3 + Tma4 + Tma5 + Tma6 + Tma7 + Tma8 + Tma9 + Tma10 + Tma11 + Tma12
- nu_bar_Ma = numerma / denomma
- Tm6 = Tm5 * km6 * time
- Tm7 = Tm6 * km7 * time
- Tm8 = Tm7 * km8 * time
- Tm9 = Tm8 * km9 * time
- Tm10 = Tm9 * km10 * time
- Tm11 = Tm10 * km11 * time
- Tm12 = Tm11 * km12 * time
- numerm = Tm1 + Tm2 * 2 + Tm3 * 3 + Tm4 * 4 + Tm5 * 5 + Tm6 * 6 + Tm7 * 7 + Tm8 * 8 + Tm9 * 9 + Tm10 * 10 + Tm11 * 11 + Tm12 * 12
- denomm = 1 + Tm1 + Tm2 + Tm3 + Tm4 + Tm5 + Tm6 + Tm7 + Tm8 + Tm9 + Tm10 + Tm11 + Tm12
- nu_bar_M = numerm / denomm
- TP1 = kP1 * time
- TP2 = TP1 * kP2 * time
- TP3 = TP2 * kP3 * time
- TP4 = TP3 * kP4 * time
- TP5 = TP4 * kP5 * time
- TP6 = TP5 * kP6 * time
- TP7 = TP6 * kP7 * time
- TP8 = TP7 * kP8 * time
- TP9 = TP8 * kP9 * time
- TP10 = TP9 * kP10 * time
- TP11 = TP10 * kP11 * time
- TP12 = TP11 * kP12 * time
- numerP = TP1 + TP2 * 2 + TP3 * 3 + TP4 * 4 + TP5 * 5 + TP6 * 6 + TP7 * 7 + TP8 * 8 + TP9 * 9 + TP10 * 10 + TP11 * 11 + TP12 * 12
- denomP = 1 + TP1 + TP2 + TP3 + TP4 + TP5 + TP6 + TP7 + TP8 + TP9 + TP10 + TP11 + TP12
- nu_bar_P = numerP / denomP
- TPa1 = kPa1 * time
- TPa2 = TPa1 * kPa2 * time
- TPa3 = TPa2 * kPa3 * time
- TPa4 = TPa3 * kPa4 * time
- TPa5 = TPa4 * kPa5 * time
- TPa6 = TPa5 * kPa6 * time
- TPa7 = TPa6 * kPa7 * time
- TPa8 = TPa7 * kPa8 * time
- TPa9 = TPa8 * kPa9 * time
- TPa10 = TPa9 * kPa10 * time
- TPa11 = TPa10 * kPa11 * time
- TPa12 = TPa11 * kPa12 * time
- numerPa = TPa1 + TPa2 * 2 + TPa3 * 3 + TPa4 * 4 + TPa5 * 5 + TPa6 * 6 + TPa7 * 7 + TPa8 * 8 + TPa9 * 9 + TPa10 * 10 + TPa11 * 11 + TPa12 * 12
- denomPa = 1 + TPa1 + TPa2 + TPa3 + TPa4 + TPa5 + TPa6 + TPa7 + TPa8 + TPa9 + TPa10 + TPa11 + TPa12
- TSa1 = kSa1 * time
- TSa2 = TSa1 * kSa2 * time
- TSa3 = TSa2 * kSa3 * time
- TSa4 = TSa3 * kSa4 * time
- TSa5 = TSa4 * kSa5 * time
- TSa6 = TSa5 * kSa6 * time
- TSa7 = TSa6 * kSa7 * time
- TSa8 = TSa7 * kSa8 * time
- TSa9 = TSa8 * kSa9 * time
- nu_bar_Pa = numerPa / denomPa
- numerSa = TSa1 + TSa2 * 2 + TSa3 * 3 + TSa4 * 4 + TSa5 * 5 + TSa6 * 6 + TSa7 * 7 + TSa8 * 8 + TSa9 * 9
- denomSa = 1 + TSa1 + TSa2 + TSa3 + TSa4 + TSa5 + TSa6 + TSa7 + TSa8 + TSa9
- nu_bar_Sa = numerSa / denomSa

Parameters
kL9 = 16600 M^-1; kL8 = 18700 M^-1; kL7 = 21400 M^-1; kL6 = 62300 M^-1; kL5 = 188000 M^-1; kL4 = 252000 M^-1; kL3 = 491000 M^-1; kL2 = 1.12e+06 M^-1; kL1 = 2.44e+06 M^-1; kP12 = 254000 M^-1; kP11 = 277000 M^-1; kP10 = 304000 M^-1
kL12 = 3540 M^-1; kL11 = 3860 M^-1; kL10 = 6150 M^-1; kPa9 = 1.63e+06 M^-1; kPa8 = 1.83e+06 M^-1; kPa7 = 2.09e+06 M^-1; kPa6 = 4.43e+06 M^-1; kPa5 = 7.36e+06 M^-1; kPa4 = 1.36e+07 M^-1; kPa3 = 5.39e+07 M^-1; kPa2 = 9.77e+07 M^-1; kPa1 = 2.55e+08 M^-1
km9 = 91200 M^-1; km8 = 103000 M^-1; km7 = 117000 M^-1; km6 = 559000 M^-1; km5 = 808000 M^-1; km4 = 1.01e+06 M^-1; km3 = 2.66e+06 M^-1; km2 = 6.42e+06 M^-1; km1 = 2.11e+07 M^-1; km12 = 47100 M^-1; km11 = 51400 M^-1; km10 = 56600 M^-1
kS9 = 2.47e+06 M^-1; kS8 = 2.78e+06 M^-1; kS7 = 3.18e+06 M^-1; kS6 = 3.71e+06 M^-1; kS5 = 4.45e+06 M^-1; kS4 = 5.56e+06 M^-1; kS3 = 1.89e+07 M^-1; kS2 = 5.33e+07 M^-1; kS1 = 1.49e+08 M^-1; kPa12 = 1.22e+06 M^-1; kPa11 = 1.33e+06 M^-1; kPa10 = 1.47e+06 M^-1
kma9 = 121000 M^-1; kma8 = 136000 M^-1; kma7 = 156000 M^-1; kma6 = 759000 M^-1; kma5 = 1.01e+06 M^-1; kma4 = 1.26e+06 M^-1; kma3 = 3.23e+06 M^-1; kma2 = 7.57e+06 M^-1; kma1 = 2.46e+07 M^-1; kO12 = 387000 M^-1; kO11 = 422000 M^-1; kO10 = 464000 M^-1
kP9 = 338000 M^-1; kP8 = 380000 M^-1; kP7 = 435000 M^-1; kP6 = 956000 M^-1; kP5 = 1.48e+06 M^-1; kP4 = 3.1e+06 M^-1; kP3 = 1.19e+07 M^-1; kP2 = 2.34e+07 M^-1; kP1 = 6.15e+07 M^-1; kSa9 = 1.92e+07 M^-1; kSa8 = 2.16e+07 M^-1; kSa7 = 2.46e+07 M^-1
kSa6 = 2.87e+07 M^-1; kSa5 = 3.45e+07 M^-1; kSa4 = 4.31e+07 M^-1; kSa3 = 1.34e+08 M^-1; kSa2 = 3.58e+08 M^-1; kLO9 = 83100 M^-1; kSa1 = 9.14e+08 M^-1; kLO8 = 93500 M^-1; kLO7 = 107000 M^-1; kLO6 = 335000 M^-1; kLO5 = 677000 M^-1; kLO4 = 3.06e+06 M^-1
kLO3 = 5.1e+06 M^-1; kma12 = 63800 M^-1; kLO2 = 8.71e+06 M^-1; kma11 = 69600 M^-1; kLO1 = 7.92e+07 M^-1; kma10 = 76600 M^-1; kO9 = 1.11e+06 M^-1; kLO11 = 68000 M^-1; kO8 = 1.64e+06 M^-1; kLO10 = 74800 M^-1; kO7 = 2.01e+06 M^-1; kO6 = 2.35e+06 M^-1
kO5 = 1.12e+07 M^-1; kO4 = 2.21e+07 M^-1; kO3 = 2.94e+07 M^-1; kO2 = 9.36e+07 M^-1; kO1 = 2.56e+08 M^-1